Vancomycin biosynthesis: steps and enzymes across species

Class: Antibiotic biosynthesis. Curated in 2 organisms.

Members:
- 3,5-dihydroxyphenylacetyl-CoA synthase (EC 2.3.1.246), 2 proteins: 4 malonyl-CoA + 4 H(+) = (3,5-dihydroxyphenyl)acetyl-CoA + 4 CO2 + 3 CoA + H2O
- Enoyl-CoA-hydratase (EC 4.2.1.17), 2 proteins: a (3S)-3-hydroxyacyl-CoA = a (2E)-enoyl-CoA + H2O; a 4-saturated-(3S)-3-hydroxyacyl-CoA = a (3E)-enoyl-CoA + H2O
- 4-hydroxymandelate synthase (EC 1.13.11.46), 1 protein: 3-(4-hydroxyphenyl)pyruvate + O2 = (S)-4-hydroxymandelate + CO2
- Cytochrome P450 165A3 (EC 1.14.-.-), 1 protein
- Cytochrome P450 165B3 (EC 1.14.-.-), 1 protein
- Cytochrome P450 165C4 (EC 1.14.-.-), 1 protein
- dTDP-epi-vancosaminyltransferase (EC 2.4.1.311), 1 protein: dTDP-beta-L-4-epi-vancosamine + devancoaminyl-vancomycin = chloroorienticin B + dTDP + H(+)
- Vancomycin aglycone glucosyltransferase (EC 2.4.1.310), 1 protein: vancomycin aglycone + UDP-alpha-D-glucose = devancoaminyl-vancomycin + UDP
- Glycosyltransferase GtfC (EC 2.4.1.-), 1 protein: dTDP-beta-L-vancosamine + devancoaminyl-vancomycin = epivancomycin + dTDP + H(+); chloroorienticin B + dTDP-beta-L-vancosamine = chloroeremomycin + dTDP + H(+)
- Devancosaminyl-vancomycin vancosaminetransferase (EC 2.4.1.322), 1 protein: dTDP-beta-L-vancosamine + devancoaminyl-vancomycin = vancomycin + dTDP + H(+)
- Glycosyltransferase GtfE (EC 2.4.1.-), 1 protein
- 4-hydroxymandelate oxidase (EC 1.1.3.46), 1 protein: (S)-4-hydroxymandelate + O2 = 4-hydroxyphenylglyoxylate + H2O2
- (S)-3,5-dihydroxyphenylglycine transaminase (EC 2.6.1.103), 1 protein: (S)-3,5-dihydroxyphenylglycine + 2-oxoglutarate = 2-(3,5-dihydroxyphenyl)-2-oxoacetate + L-glutamate
